Curated chemical-gene interactions, Comparative Toxicogenomics Database
Organism: Salmo salar

Effects on cell and tissue processes:
- [Dichlorodiphenyl Dichloroethylene affects cellular carbohydrate metabolic process] which results in increased abundance of the compound, in Hepatocytes, Cells, Cultured (PMID 29148584)

Compound: erythronic acid (MeSH C121691)
